MNXR195522: (O16 antigen)x4 core oligosaccharide lipid A exchange

Reaction: (O16 antigen)x4 core oligosaccharide lipid A [side 1] = (O16 antigen)x4 core oligosaccharide lipid A [side 2]
Mass and charge balanced. Transport between compartments.
Compounds:
- (O16 antigen)x4 core oligosaccharide lipid A (MNXM1372383; biggM:o16a4colipa)

The same reaction in each source database:
- BiGG EX_o16a4colipa_e ((O16 antigen)x4 core oligosaccharide lipid A exchange): (O16 antigen)x4 core oligosaccharide lipid A [model boundary] = (O16 antigen)x4 core oligosaccharide lipid A [extracellular]
- BiGG O16A4COLIPAtex (O16 antigen (x4) core oligosaccharide lipid A transport (periplasm to extracellular)): (O16 antigen)x4 core oligosaccharide lipid A [extracellular] = (O16 antigen)x4 core oligosaccharide lipid A [periplasm]
